MNXR196085: hydroxycinnamoyl-CoA:anthocyanidin 3,5-diglucoside 5-O-glucoside-6'''-O-hydroxycinnamoyltransferase

Reaction: Cyanidin 3-glucoside 5-caffeoylglucoside (MNXM1364616) + CoA (MNXM727276) = (E)-caffeoyl-CoA (MNXM1369521) + cyanidin 3,5-di-O-beta-D-glucoside (MNXM1371151) + H(+) (MNXM1)
Mass and charge balanced.
EC numbers: 2.3.1.153 (anthocyanin 5-(6'''-hydroxycinnamoyltransferase))

The same reaction in each source database:
- KEGG R07931 (hydroxycinnamoyl-CoA:anthocyanidin 3,5-diglucoside 5-O-glucoside-6'''-O-hydroxycinnamoyltransferase): Cyanidin 3,5-O-diglucoside + Caffeoyl-CoA <=> Cyanidin 3-glucoside 5-caffeoylglucoside + CoA
